# The TBC1 Domain (TBC1) Family (TC 8.A.87)

Transporter Classification Database family. Class 8: Accessory Factors Involved in Transport; subclass 8.A: Auxiliary transport proteins.

The 160 kDa protein (designated AS160, for Akt substrate of 160 kDa) with a predicted Rab GAP (GTPase-activating protein) domain is phosphorylated on multiple sites by the protein kinase, Akt.

Phosphorylation of AS160 in adipocytes is required for insulin-stimulated translocation of the glucose transporter GLUT4 from an intracellular site to the plasma membrane (Mîinea et al. 2005). Several Isoforms promote insulin-induced glucose transporter SLC2A4/GLUT4 translocation to the plasma membrane, thus increasing glucose uptake (Baus et al. 2008; Chen et al. 2012).

AS160 is a crucial mediator of insulin-stimulated glucose transport, and skeletal muscle is the major tissue for insulin-mediated glucose disposal. Insulin increases muscle membrane localization of AKT2, but not AKT1; insulin increased AKT2 phosphorylation in the cytosol and membrane fractions. Insulin also increased AS160 localization to the cytosol and membranes but it increased AS160 phosphorylation only in the cytosol, not in the membranes (Zheng and Cartee 2016).